MNXR118339: reaction in the MetaNetX namespace

Reaction: FMNH2 (MNXM1107623) + a 7-hydroxy-long-chain acyl-[acp] (MNXM114479) + 2 H(+) (MNXM1) + O2 (MNXM735438) = a 7,8-dihydroxy-long-chain acyl-[acp] (MNXM114478) + FMN (MNXM1364147) + H2O (WATER)
Mass and charge balanced.

The same reaction in each source database:
- MetaCyc RXN-13836: a 7-hydroxy-long-chain acyl-[acp] + a reduced flavodoxin + dioxygen => a 7,8-dihydroxy-long-chain acyl-[acp] + an oxidized flavodoxin + H2O
